Zidovudine
Drosophila melanogaster, Comparative Toxicogenomics Database, MeSH D015215

Zidovudine binds to protein:
- dnk (PMID 18384378)

Effects on cell and tissue processes:
- Zidovudine analog results in decreased negative gravitaxis (PMID 37009961)
- Zidovudine affects regulation of oxidative phosphorylation, in Mitochondria (PMID 37009961)
- Zidovudine analog affects regulation of oxidative phosphorylation, in Mitochondria (PMID 37009961)
